A mathematical model

Compartments: Default Compartment (size 1)

Species
- ACAN: initial 0.124474
- COL2A: initial 0.577685
- COL10A1: initial 0.0199175
- COL1A: initial 0.756735
- IFN-γ: symbol IFN_gamma; initial 0.385528
- TNF: initial 0.242055
- IL-12A: symbol IL_12A; initial 0.364019
- IL-17A: symbol IL_17A; initial 0.1039
- IL-18: symbol IL_18; initial 0.196392
- IL-1α: symbol IL_1alpha; initial 0.0213588
- IL-1β: symbol IL_1beta; initial 0.864764
- IL-6: symbol IL_6; initial 0.675385
- IL-8: symbol IL_8; initial 0.782047
- IL-1RA: symbol IL_1RA; initial 0.567686
- IL-4: symbol IL_4; initial 0.106789
- IL-10: symbol IL_10; initial 0.90617
- TGF-β: symbol TGF_beta; initial 0.861112
- IGF1: initial 0.373638
- CSF2: initial 0.445963
- GDF5: initial 0.963622
- PGRN: initial 0.897739
- CCL: initial 0.0590039
- CCL22: initial 0.871375
- MMP1: initial 0.0906127
- MMP13: initial 0.73235
- MMP2: initial 0.0987495
- MMP3: initial 0.22698
- MMP9: initial 0.0159048
- VEGF: initial 0.306012
- ADAMTS4/5: symbol ADAMTS4_5; initial 0.436033
- TIMP1/2: symbol TIMP1_2; initial 0.330079
- TIMP3: initial 0.746442

Reactions
1. MMP13_activates_IFN_gamma: MMP13 => IFN-γ
   rate = 1 / (1 + exp((-h) * (MMP13 - 0.5))) - gamma * IFN_gamma
2. IL_17A_activates_TNF: IL-17A => TNF
   rate = 1 / (1 + exp((-h) * (IL_17A - 0.5))) - gamma * TNF
3. IL_1beta_activates_TNF: IL-1β => TNF
   rate = 1 / (1 + exp((-h) * (IL_1beta - 0.5))) - gamma * TNF
4. IL_6_activates_TNF: IL-6 => TNF
   rate = 1 / (1 + exp((-h) * (IL_6 - 0.5))) - gamma * TNF
5. IL_8_activates_TNF: IL-8 => TNF
   rate = 1 / (1 + exp((-h) * (IL_8 - 0.5))) - gamma * TNF
6. CCL_activates_TNF: CCL => TNF
   rate = 1 / (1 + exp((-h) * (CCL - 0.5))) - gamma * TNF
7. MMP1_activates_TNF: MMP1 => TNF
   rate = 1 / (1 + exp((-h) * (MMP1 - 0.5))) - gamma * TNF
8. MMP13_activates_TNF: MMP13 => TNF
   rate = 1 / (1 + exp((-h) * (MMP13 - 0.5))) - gamma * TNF
9. MMP3_activates_TNF: MMP3 => TNF
   rate = 1 / (1 + exp((-h) * (MMP3 - 0.5))) - gamma * TNF
10. MMP9_activates_TNF: MMP9 => TNF
   rate = 1 / (1 + exp((-h) * (MMP9 - 0.5))) - gamma * TNF
11. ADAMTS4_5_activates_TNF: ADAMTS4/5 => TNF
   rate = 1 / (1 + exp((-h) * (ADAMTS4_5 - 0.5))) - gamma * TNF
12. ACAN_inhibits_TNF: ACAN => TNF
   rate = 1 / (1 + exp((-h) * (ACAN - 0.5))) - gamma * TNF
13. COL2A_inhibits_TNF: COL2A => TNF
   rate = 1 / (1 + exp((-h) * (COL2A - 0.5))) - gamma * TNF
14. COL1A_inhibits_TNF: COL1A => TNF
   rate = 1 / (1 + exp((-h) * (COL1A - 0.5))) - gamma * TNF
15. TGF_beta_inhibits_TNF: TGF-β => TNF
   rate = 1 / (1 + exp((-h) * (TGF_beta - 0.5))) - gamma * TNF
16. TIMP1_2_inhibits_TNF: TIMP1/2 => TNF
   rate = 1 / (1 + exp((-h) * (TIMP1_2 - 0.5))) - gamma * TNF
17. TNF_activates_IL_17A: TNF => IL-17A
   rate = 1 / (1 + exp((-h) * (TNF - 0.5))) - gamma * IL_17A
18. IL_12A_activates_IL_17A: IL-12A => IL-17A
   rate = 1 / (1 + exp((-h) * (IL_12A - 0.5))) - gamma * IL_17A
19. IL_1beta_activates_IL_17A: IL-1β => IL-17A
   rate = 1 / (1 + exp((-h) * (IL_1beta - 0.5))) - gamma * IL_17A
20. IL_6_activates_IL_17A: IL-6 => IL-17A
   rate = 1 / (1 + exp((-h) * (IL_6 - 0.5))) - gamma * IL_17A
21. IL_8_activates_IL_17A: IL-8 => IL-17A
   rate = 1 / (1 + exp((-h) * (IL_8 - 0.5))) - gamma * IL_17A
22. IL_10_activates_IL_17A: IL-10 => IL-17A
   rate = 1 / (1 + exp((-h) * (IL_10 - 0.5))) - gamma * IL_17A
23. CCL_activates_IL_17A: CCL => IL-17A
   rate = 1 / (1 + exp((-h) * (CCL - 0.5))) - gamma * IL_17A
24. MMP1_activates_IL_17A: MMP1 => IL-17A
   rate = 1 / (1 + exp((-h) * (MMP1 - 0.5))) - gamma * IL_17A
25. MMP3_activates_IL_17A: MMP3 => IL-17A
   rate = 1 / (1 + exp((-h) * (MMP3 - 0.5))) - gamma * IL_17A
26. VEGF_activates_IL_17A: VEGF => IL-17A
   rate = 1 / (1 + exp((-h) * (VEGF - 0.5))) - gamma * IL_17A
27. ACAN_inhibits_IL_17A: ACAN => IL-17A
   rate = 1 / (1 + exp((-h) * (ACAN - 0.5))) - gamma * IL_17A
28. COL2A_inhibits_IL_17A: COL2A => IL-17A
   rate = 1 / (1 + exp((-h) * (COL2A - 0.5))) - gamma * IL_17A
29. IL_4_inhibits_IL_17A: IL-4 => IL-17A
   rate = 1 / (1 + exp((-h) * (IL_4 - 0.5))) - gamma * IL_17A
30. TIMP3_inhibits_IL_17A: TIMP3 => IL-17A
   rate = 1 / (1 + exp((-h) * (TIMP3 - 0.5))) - gamma * IL_17A
31. IL_6_activates_IL_18: IL-6 => IL-18
   rate = 1 / (1 + exp((-h) * (IL_6 - 0.5))) - gamma * IL_18
32. MMP1_activates_IL_18: MMP1 => IL-18
   rate = 1 / (1 + exp((-h) * (MMP1 - 0.5))) - gamma * IL_18
33. MMP13_activates_IL_18: MMP13 => IL-18
   rate = 1 / (1 + exp((-h) * (MMP13 - 0.5))) - gamma * IL_18
34. MMP3_activates_IL_18: MMP3 => IL-18
   rate = 1 / (1 + exp((-h) * (MMP3 - 0.5))) - gamma * IL_18
35. ACAN_inhibits_IL_18: ACAN => IL-18
   rate = 1 / (1 + exp((-h) * (ACAN - 0.5))) - gamma * IL_18
36. COL2A_inhibits_IL_18: COL2A => IL-18
   rate = 1 / (1 + exp((-h) * (COL2A - 0.5))) - gamma * IL_18
37. COL10A1_activates_IL_1beta: COL10A1 => IL-1β
   rate = 1 / (1 + exp((-h) * (COL10A1 - 0.5))) - gamma * IL_1beta
38. COL1A_activates_IL_1beta: COL1A => IL-1β
   rate = 1 / (1 + exp((-h) * (COL1A - 0.5))) - gamma * IL_1beta
39. IFN_gamma_activates_IL_1beta: IFN-γ => IL-1β
   rate = 1 / (1 + exp((-h) * (IFN_gamma - 0.5))) - gamma * IL_1beta
40. TNF_activates_IL_1beta: TNF => IL-1β
   rate = 1 / (1 + exp((-h) * (TNF - 0.5))) - gamma * IL_1beta
41. IL_18_activates_IL_1beta: IL-18 => IL-1β
   rate = 1 / (1 + exp((-h) * (IL_18 - 0.5))) - gamma * IL_1beta
42. IL_1alpha_activates_IL_1beta: IL-1α => IL-1β
   rate = 1 / (1 + exp((-h) * (IL_1alpha - 0.5))) - gamma * IL_1beta
43. IL_1beta_activates_IL_1beta: IL-1β => IL-1β
   rate = 1 / (1 + exp((-h) * (IL_1beta - 0.5))) - gamma * IL_1beta
44. IL_6_activates_IL_1beta: IL-6 => IL-1β
   rate = 1 / (1 + exp((-h) * (IL_6 - 0.5))) - gamma * IL_1beta
45. IL_8_activates_IL_1beta: IL-8 => IL-1β
   rate = 1 / (1 + exp((-h) * (IL_8 - 0.5))) - gamma * IL_1beta
46. IL_1RA_activates_IL_1beta: IL-1RA => IL-1β
   rate = 1 / (1 + exp((-h) * (IL_1RA - 0.5))) - gamma * IL_1beta
47. IL_4_activates_IL_1beta: IL-4 => IL-1β
   rate = 1 / (1 + exp((-h) * (IL_4 - 0.5))) - gamma * IL_1beta
48. IL_10_activates_IL_1beta: IL-10 => IL-1β
   rate = 1 / (1 + exp((-h) * (IL_10 - 0.5))) - gamma * IL_1beta
49. CSF2_activates_IL_1beta: CSF2 => IL-1β
   rate = 1 / (1 + exp((-h) * (CSF2 - 0.5))) - gamma * IL_1beta
50. CCL_activates_IL_1beta: CCL => IL-1β
   rate = 1 / (1 + exp((-h) * (CCL - 0.5))) - gamma * IL_1beta
51. MMP1_activates_IL_1beta: MMP1 => IL-1β
   rate = 1 / (1 + exp((-h) * (MMP1 - 0.5))) - gamma * IL_1beta
52. MMP13_activates_IL_1beta: MMP13 => IL-1β
   rate = 1 / (1 + exp((-h) * (MMP13 - 0.5))) - gamma * IL_1beta
53. MMP2_activates_IL_1beta: MMP2 => IL-1β
   rate = 1 / (1 + exp((-h) * (MMP2 - 0.5))) - gamma * IL_1beta
54. MMP3_activates_IL_1beta: MMP3 => IL-1β
   rate = 1 / (1 + exp((-h) * (MMP3 - 0.5))) - gamma * IL_1beta
55. VEGF_activates_IL_1beta: VEGF => IL-1β
   rate = 1 / (1 + exp((-h) * (VEGF - 0.5))) - gamma * IL_1beta
56. ADAMTS4_5_activates_IL_1beta: ADAMTS4/5 => IL-1β
   rate = 1 / (1 + exp((-h) * (ADAMTS4_5 - 0.5))) - gamma * IL_1beta
57. ACAN_inhibits_IL_1beta: ACAN => IL-1β
   rate = 1 / (1 + exp((-h) * (ACAN - 0.5))) - gamma * IL_1beta
58. COL2A_inhibits_IL_1beta: COL2A => IL-1β
   rate = 1 / (1 + exp((-h) * (COL2A - 0.5))) - gamma * IL_1beta
59. IL_12A_inhibits_IL_1beta: IL-12A => IL-1β
   rate = 1 / (1 + exp((-h) * (IL_12A - 0.5))) - gamma * IL_1beta
60. IL_17A_inhibits_IL_1beta: IL-17A => IL-1β
   rate = 1 / (1 + exp((-h) * (IL_17A - 0.5))) - gamma * IL_1beta
61. TGF_beta_inhibits_IL_1beta: TGF-β => IL-1β
   rate = 1 / (1 + exp((-h) * (TGF_beta - 0.5))) - gamma * IL_1beta
62. IGF1_inhibits_IL_1beta: IGF1 => IL-1β
   rate = 1 / (1 + exp((-h) * (IGF1 - 0.5))) - gamma * IL_1beta
63. GDF5_inhibits_IL_1beta: GDF5 => IL-1β
   rate = 1 / (1 + exp((-h) * (GDF5 - 0.5))) - gamma * IL_1beta
64. CCL22_inhibits_IL_1beta: CCL22 => IL-1β
   rate = 1 / (1 + exp((-h) * (CCL22 - 0.5))) - gamma * IL_1beta
65. TNF_activates_IL_6: TNF => IL-6
   rate = 1 / (1 + exp((-h) * (TNF - 0.5))) - gamma * IL_6
66. IL_6_activates_IL_6: IL-6 => IL-6
   rate = 1 / (1 + exp((-h) * (IL_6 - 0.5))) - gamma * IL_6
67. IL_8_activates_IL_6: IL-8 => IL-6
   rate = 1 / (1 + exp((-h) * (IL_8 - 0.5))) - gamma * IL_6
68. MMP13_activates_IL_6: MMP13 => IL-6
   rate = 1 / (1 + exp((-h) * (MMP13 - 0.5))) - gamma * IL_6
69. MMP3_activates_IL_6: MMP3 => IL-6
   rate = 1 / (1 + exp((-h) * (MMP3 - 0.5))) - gamma * IL_6
70. VEGF_activates_IL_6: VEGF => IL-6
   rate = 1 / (1 + exp((-h) * (VEGF - 0.5))) - gamma * IL_6
71. ADAMTS4_5_activates_IL_6: ADAMTS4/5 => IL-6
   rate = 1 / (1 + exp((-h) * (ADAMTS4_5 - 0.5))) - gamma * IL_6
72. TIMP1_2_activates_IL_6: TIMP1/2 => IL-6
   rate = 1 / (1 + exp((-h) * (TIMP1_2 - 0.5))) - gamma * IL_6
73. ACAN_inhibits_IL_6: ACAN => IL-6
   rate = 1 / (1 + exp((-h) * (ACAN - 0.5))) - gamma * IL_6
74. COL2A_inhibits_IL_6: COL2A => IL-6
   rate = 1 / (1 + exp((-h) * (COL2A - 0.5))) - gamma * IL_6
75. IL_8_inhibits_IL_6: IL-8 => IL-6
   rate = 1 / (1 + exp((-h) * (IL_8 - 0.5))) - gamma * IL_6
76. IGF1_inhibits_IL_6: IGF1 => IL-6
   rate = 1 / (1 + exp((-h) * (IGF1 - 0.5))) - gamma * IL_6
77. IL_6_activates_IL_8: IL-6 => IL-8
   rate = 1 / (1 + exp((-h) * (IL_6 - 0.5))) - gamma * IL_8
78. MMP13_activates_IL_8: MMP13 => IL-8
   rate = 1 / (1 + exp((-h) * (MMP13 - 0.5))) - gamma * IL_8
79. MMP13_inhibits_IL_1RA: MMP13 => IL-1RA
   rate = 1 / (1 + exp((-h) * (MMP13 - 0.5))) - gamma * IL_1RA
80. MMP3_inhibits_IL_1RA: MMP3 => IL-1RA
   rate = 1 / (1 + exp((-h) * (MMP3 - 0.5))) - gamma * IL_1RA
81. ADAMTS4_5_inhibits_IL_1RA: ADAMTS4/5 => IL-1RA
   rate = 1 / (1 + exp((-h) * (ADAMTS4_5 - 0.5))) - gamma * IL_1RA
82. ACAN_activates_IL_4: ACAN => IL-4
   rate = 1 / (1 + exp((-h) * (ACAN - 0.5))) - gamma * IL_4
83. COL2A_activates_IL_4: COL2A => IL-4
   rate = 1 / (1 + exp((-h) * (COL2A - 0.5))) - gamma * IL_4
84. IL_6_activates_IL_4: IL-6 => IL-4
   rate = 1 / (1 + exp((-h) * (IL_6 - 0.5))) - gamma * IL_4
85. IL_10_activates_IL_4: IL-10 => IL-4
   rate = 1 / (1 + exp((-h) * (IL_10 - 0.5))) - gamma * IL_4
86. IGF1_activates_IL_4: IGF1 => IL-4
   rate = 1 / (1 + exp((-h) * (IGF1 - 0.5))) - gamma * IL_4
87. CCL22_activates_IL_4: CCL22 => IL-4
   rate = 1 / (1 + exp((-h) * (CCL22 - 0.5))) - gamma * IL_4
88. IFN_gamma_inhibits_IL_4: IFN-γ => IL-4
   rate = 1 / (1 + exp((-h) * (IFN_gamma - 0.5))) - gamma * IL_4
89. TNF_inhibits_IL_4: TNF => IL-4
   rate = 1 / (1 + exp((-h) * (TNF - 0.5))) - gamma * IL_4
90. IL_12A_inhibits_IL_4: IL-12A => IL-4
   rate = 1 / (1 + exp((-h) * (IL_12A - 0.5))) - gamma * IL_4
91. IL_17A_inhibits_IL_4: IL-17A => IL-4
   rate = 1 / (1 + exp((-h) * (IL_17A - 0.5))) - gamma * IL_4
92. IL_18_inhibits_IL_4: IL-18 => IL-4
   rate = 1 / (1 + exp((-h) * (IL_18 - 0.5))) - gamma * IL_4
93. IL_1alpha_inhibits_IL_4: IL-1α => IL-4
   rate = 1 / (1 + exp((-h) * (IL_1alpha - 0.5))) - gamma * IL_4
94. IL_1beta_inhibits_IL_4: IL-1β => IL-4
   rate = 1 / (1 + exp((-h) * (IL_1beta - 0.5))) - gamma * IL_4
95. IL_8_inhibits_IL_4: IL-8 => IL-4
   rate = 1 / (1 + exp((-h) * (IL_8 - 0.5))) - gamma * IL_4
96. CCL_inhibits_IL_4: CCL => IL-4
   rate = 1 / (1 + exp((-h) * (CCL - 0.5))) - gamma * IL_4
97. MMP3_inhibits_IL_4: MMP3 => IL-4
   rate = 1 / (1 + exp((-h) * (MMP3 - 0.5))) - gamma * IL_4
98. ACAN_activates_IL_10: ACAN => IL-10
   rate = 1 / (1 + exp((-h) * (ACAN - 0.5))) - gamma * IL_10
99. COL2A_activates_IL_10: COL2A => IL-10
   rate = 1 / (1 + exp((-h) * (COL2A - 0.5))) - gamma * IL_10
100. TIMP1_2_activates_IL_10: TIMP1/2 => IL-10
   rate = 1 / (1 + exp((-h) * (TIMP1_2 - 0.5))) - gamma * IL_10
101. COL10A1_inhibits_IL_10: COL10A1 => IL-10
   rate = 1 / (1 + exp((-h) * (COL10A1 - 0.5))) - gamma * IL_10
102. TNF_inhibits_IL_10: TNF => IL-10
   rate = 1 / (1 + exp((-h) * (TNF - 0.5))) - gamma * IL_10
103. IL_12A_inhibits_IL_10: IL-12A => IL-10
   rate = 1 / (1 + exp((-h) * (IL_12A - 0.5))) - gamma * IL_10
104. IL_17A_inhibits_IL_10: IL-17A => IL-10
   rate = 1 / (1 + exp((-h) * (IL_17A - 0.5))) - gamma * IL_10
105. IL_18_inhibits_IL_10: IL-18 => IL-10
   rate = 1 / (1 + exp((-h) * (IL_18 - 0.5))) - gamma * IL_10
106. IL_1alpha_inhibits_IL_10: IL-1α => IL-10
   rate = 1 / (1 + exp((-h) * (IL_1alpha - 0.5))) - gamma * IL_10
107. IL_1beta_inhibits_IL_10: IL-1β => IL-10
   rate = 1 / (1 + exp((-h) * (IL_1beta - 0.5))) - gamma * IL_10
108. IL_6_inhibits_IL_10: IL-6 => IL-10
   rate = 1 / (1 + exp((-h) * (IL_6 - 0.5))) - gamma * IL_10
109. IL_8_inhibits_IL_10: IL-8 => IL-10
   rate = 1 / (1 + exp((-h) * (IL_8 - 0.5))) - gamma * IL_10
110. CSF2_inhibits_IL_10: CSF2 => IL-10
   rate = 1 / (1 + exp((-h) * (CSF2 - 0.5))) - gamma * IL_10
111. CCL_inhibits_IL_10: CCL => IL-10
   rate = 1 / (1 + exp((-h) * (CCL - 0.5))) - gamma * IL_10
112. CCL22_inhibits_IL_10: CCL22 => IL-10
   rate = 1 / (1 + exp((-h) * (CCL22 - 0.5))) - gamma * IL_10
113. ACAN_activates_TGF_beta: ACAN => TGF-β
   rate = 1 / (1 + exp((-h) * (ACAN - 0.5))) - gamma * TGF_beta
114. COL2A_activates_TGF_beta: COL2A => TGF-β
   rate = 1 / (1 + exp((-h) * (COL2A - 0.5))) - gamma * TGF_beta
115. IL_4_activates_TGF_beta: IL-4 => TGF-β
   rate = 1 / (1 + exp((-h) * (IL_4 - 0.5))) - gamma * TGF_beta
116. TIMP1_2_activates_TGF_beta: TIMP1/2 => TGF-β
   rate = 1 / (1 + exp((-h) * (TIMP1_2 - 0.5))) - gamma * TGF_beta
117. TIMP3_activates_TGF_beta: TIMP3 => TGF-β
   rate = 1 / (1 + exp((-h) * (TIMP3 - 0.5))) - gamma * TGF_beta
118. TNF_inhibits_TGF_beta: TNF => TGF-β
   rate = 1 / (1 + exp((-h) * (TNF - 0.5))) - gamma * TGF_beta
119. IL_1beta_inhibits_TGF_beta: IL-1β => TGF-β
   rate = 1 / (1 + exp((-h) * (IL_1beta - 0.5))) - gamma * TGF_beta
120. CCL_inhibits_TGF_beta: CCL => TGF-β
   rate = 1 / (1 + exp((-h) * (CCL - 0.5))) - gamma * TGF_beta
121. MMP1_inhibits_TGF_beta: MMP1 => TGF-β
   rate = 1 / (1 + exp((-h) * (MMP1 - 0.5))) - gamma * TGF_beta
122. MMP13_inhibits_TGF_beta: MMP13 => TGF-β
   rate = 1 / (1 + exp((-h) * (MMP13 - 0.5))) - gamma * TGF_beta
123. MMP2_inhibits_TGF_beta: MMP2 => TGF-β
   rate = 1 / (1 + exp((-h) * (MMP2 - 0.5))) - gamma * TGF_beta
124. MMP3_inhibits_TGF_beta: MMP3 => TGF-β
   rate = 1 / (1 + exp((-h) * (MMP3 - 0.5))) - gamma * TGF_beta
125. MMP9_inhibits_TGF_beta: MMP9 => TGF-β
   rate = 1 / (1 + exp((-h) * (MMP9 - 0.5))) - gamma * TGF_beta
126. ADAMTS4_5_inhibits_TGF_beta: ADAMTS4/5 => TGF-β
   rate = 1 / (1 + exp((-h) * (ADAMTS4_5 - 0.5))) - gamma * TGF_beta
127. ACAN_activates_IGF1: ACAN => IGF1
   rate = 1 / (1 + exp((-h) * (ACAN - 0.5))) - gamma * IGF1
128. COL2A_activates_IGF1: COL2A => IGF1
   rate = 1 / (1 + exp((-h) * (COL2A - 0.5))) - gamma * IGF1
129. TIMP1_2_activates_IGF1: TIMP1/2 => IGF1
   rate = 1 / (1 + exp((-h) * (TIMP1_2 - 0.5))) - gamma * IGF1
130. MMP3_inhibits_IGF1: MMP3 => IGF1
   rate = 1 / (1 + exp((-h) * (MMP3 - 0.5))) - gamma * IGF1
131. ACAN_activates_GDF5: ACAN => GDF5
   rate = 1 / (1 + exp((-h) * (ACAN - 0.5))) - gamma * GDF5
132. COL2A_activates_GDF5: COL2A => GDF5
   rate = 1 / (1 + exp((-h) * (COL2A - 0.5))) - gamma * GDF5
133. TNF_inhibits_GDF5: TNF => GDF5
   rate = 1 / (1 + exp((-h) * (TNF - 0.5))) - gamma * GDF5
134. IL_1beta_inhibits_GDF5: IL-1β => GDF5
   rate = 1 / (1 + exp((-h) * (IL_1beta - 0.5))) - gamma * GDF5
135. MMP3_inhibits_GDF5: MMP3 => GDF5
   rate = 1 / (1 + exp((-h) * (MMP3 - 0.5))) - gamma * GDF5
136. IL_10_activates_PGRN: IL-10 => PGRN
   rate = 1 / (1 + exp((-h) * (IL_10 - 0.5))) - gamma * PGRN
137. IL_17A_inhibits_PGRN: IL-17A => PGRN
   rate = 1 / (1 + exp((-h) * (IL_17A - 0.5))) - gamma * PGRN
138. MMP9_inhibits_MMP1: MMP9 => MMP1
   rate = 1 / (1 + exp((-h) * (MMP9 - 0.5))) - gamma * MMP1
139. VEGF_activates_MMP13: VEGF => MMP13
   rate = 1 / (1 + exp((-h) * (VEGF - 0.5))) - gamma * MMP13
140. ACAN_inhibits_MMP2: ACAN => MMP2
   rate = 1 / (1 + exp((-h) * (ACAN - 0.5))) - gamma * MMP2
141. MMP1_activates_MMP3: MMP1 => MMP3
   rate = 1 / (1 + exp((-h) * (MMP1 - 0.5))) - gamma * MMP3
142. VEGF_activates_MMP3: VEGF => MMP3
   rate = 1 / (1 + exp((-h) * (VEGF - 0.5))) - gamma * MMP3
143. ADAMTS4_5_activates_VEGF: ADAMTS4/5 => VEGF
   rate = 1 / (1 + exp((-h) * (ADAMTS4_5 - 0.5))) - gamma * VEGF
144. VEGF_activates_ADAMTS4_5: VEGF => ADAMTS4/5
   rate = 1 / (1 + exp((-h) * (VEGF - 0.5))) - gamma * ADAMTS4_5
145. MMP1_inhibits_TIMP1_2: MMP1 => TIMP1/2
   rate = 1 / (1 + exp((-h) * (MMP1 - 0.5))) - gamma * TIMP1_2
146. MMP13_inhibits_TIMP1_2: MMP13 => TIMP1/2
   rate = 1 / (1 + exp((-h) * (MMP13 - 0.5))) - gamma * TIMP1_2
147. MMP3_inhibits_TIMP1_2: MMP3 => TIMP1/2
   rate = 1 / (1 + exp((-h) * (MMP3 - 0.5))) - gamma * TIMP1_2
148. TNF_inhibits_TIMP3: TNF => TIMP3
   rate = 1 / (1 + exp((-h) * (TNF - 0.5))) - gamma * TIMP3
149. MMP3_inhibits_TIMP3: MMP3 => TIMP3
   rate = 1 / (1 + exp((-h) * (MMP3 - 0.5))) - gamma * TIMP3
150. VEGF_inhibits_TIMP3: VEGF => TIMP3
   rate = 1 / (1 + exp((-h) * (VEGF - 0.5))) - gamma * TIMP3
151. ADAMTS4_5_inhibits_TIMP3: ADAMTS4/5 => TIMP3
   rate = 1 / (1 + exp((-h) * (ADAMTS4_5 - 0.5))) - gamma * TIMP3

Parameters
gamma (Decay Rate) = 1 second^-1; h (Steepness) = 10 dimensionless

This is stseranidou2024 - Nucleus Pulposus Cell Network Modelling in the Intervertebral Disc  (BioModels MODEL2407080001).



ABSTRACT:
Intervertebral disc degeneration (IDD) arises from an intricate imbalance between the anabolic and catabolic processes governing the extracellular matrix (ECM) within the disc. Biochemical processes are complex, redundant and feedback-looped, and improved integration of knowledge is needed. To addess this, a literature-based regulatory network model (RNM) for nucleus pulposus cells (NPC) is proposed, representing the normal state of the intervertebral disc (IVD), in which proteins are represented by nodes that interact among each other through activation and/or inhibition edges. This model includes 32 different proteins and 150 edges by incorporating critical biochemical interactions in IVD regulation, tested in vivo or vitro in humans’ and animals’ NPC, alongside non tissue specific protein-protein interactions. We used the network to calculate the dynamic regulation of each node through a semi-quantitative method. The basal steady state successfully represented the activity of a normal NPC, and the model was assessed through the published literature, by replicating two independent experimental studies in human normal NPC. Pro-catabolic or pro-anabolic shifts of the network activated by nodal perturbations could be predicted. Sensitivity analysis underscores the significant influence of transforming growth factor beta (TGF-β) and interleukin-1 receptor antagonist (IL-1Ra) on the regulation of structural proteins and degrading enzymes within the system. Given the ongoing challenge of elucidating the mechanisms driving ECM degradation in IDD, this unique IVD RNM holds promise as a tool for exploring and predicting IDD progression, shedding light on IVD phenotypes and guiding experimental research efforts.